# casein kinase 1 alpha 1
Class: enzyme
Family: Casein kinase 1 (CK1) family
Genes: human CSNK1A1; mouse Csnk1a1; rat Csnk1a1

Ligands:
D4476 (inhibitor, inhibition; pIC50 6.5; human; PMID 22944772)
IC261 (inhibitor, inhibition; pIC50 4.8; human; PMID 10749871)
compound 14 [PMID: 24900428] (inhibitor, inhibition; pIC50 6.3; human; PMID 24900428)
relzasertideg (inhibitor, inhibition; human; CELMoD degrader; DC50 < 0.10 pM)
ABT-002 (binding; human; Degrader: DC50 >1000 nM); PMID 40813917)